TSPY8 (Homo sapiens): relations recorded in Comparative Toxicogenomics Database

TSPY8 is affected by 2-palmitoylglycerol [PMID 37199045].